Organism: Homo sapiens
Source: Raredon 2019

Ligand -> receptor pairs (+ joins subunits):
1. CCL2 -> CCR1
2. CCL3 -> CCR1
3. CCL4 -> CCR1
4. CCL14 -> ACKR2
5. CCL14 -> CCR1
6. CCL2 -> ACKR2

Ligand-side genes: CCL14 (C-C motif chemokine 14); CCL2 (C-C motif chemokine 2); CCL3 (C-C motif chemokine 3); CCL4 (C-C motif chemokine 4)
Receptor genes: ACKR2 (Atypical chemokine receptor 2); CCR1 (C-C chemokine receptor type 1)

Signalling family: CCL